A compound

Properties
  Formula: C17H21O4R

Reactions
  Dimethylallyl diphosphate + 2-Acyl-4-prenylphloroglucinol <=> Diphosphate + this compound (R11610, EC 2.5.1.137)
  Dimethylallyl diphosphate + this compound <=> Diphosphate + 2-Acyl-4,6,6-trisprenylcyclohexa-2,4-dien-1-one (R11611, EC 2.5.1.137)

The compound described above: 2-Acyl-4,6-bisprenylphloroglucinol
KEGG compound C21500
Also called: 2-Acyl-4,6-bis(prenyl)phloroglucinol

Comment
  Generic compound in reaction hierarchy

Cross-references
  PubChem: 333497483
